Regulon: FadR regulon
Organism: Yersinia pestis KIM
Source: RegPrecise 3
Regulator type: Transcription factor
Regulation mode: activator (repressor)
Size: 13 genes in 11 operons
Method: comparative genomics reconstruction; positions are relative to the first gene's start codon
Biological process: Fatty acid degradation
Effector: Palmitoyl-CoA; Oleoyl-CoA
Regulator family: GntR/Others
Regulator locus tag: y2177
Regulog: FadR - Enterobacteriales

Regulated operons:
- yebV. Site: ATCTGGTCATACCTCCT at -42 (score 4.6). Genes: yebV (y1856): hypothetical protein.
- fadR. Site: GTCTGGTATGATGAGCG at -58 (score 3.5). Genes: fadR (y2177): Transcriptional regulator for fatty acid degradation FadR, GntR family.
- fadL. Sites: CACAGGTCGGACCTATA at -117 (score 3.7); CACTGGTCTGCTTTGTC at -93 (score 4.2). Genes: fadL (y1577): Long-chain fatty acid transport protein.
- fadE. Site: AACAGGTCAGACCTCCT at -36 (score 4.7). Genes: fadE (y0946): Acyl-CoA dehydrogenase, short-chain specific (EC 1.3.99.2).
- fadH. Site: ATCTCATCCGACCACTT at -57 (score 4.9). Genes: fadH (y3589): 2,4-dienoyl-CoA reductase [NADPH] (EC 1.3.1.34).
- fadI-fadJ. Site: ATCAGGTCAGACCTGTT at -66 (score 5). Genes: fadI (y1579): FadI component of anaerobic fatty acid oxidation complex; fadJ (y1580): FadJ component of anaerobic fatty acid oxidation complex.
- fadD. Site: AACTGGTAAGCTGAGTT at -39 (score 4.7). Genes: fadD (y2236): Long-chain-fatty-acid--CoA ligase (EC 6.2.1.3).
- fadB-fadA. Site: ATCTGGTCATACCAGAT at -43 (score 5). Genes: fadB (y0464): fatty oxidation complex, alpha subunit FadB; fadA (y0463): fatty oxidation complex, beta subunit FadA.
- iclR. Site: GACTCATCGGATGAGTA at -338 (score 3.3). Genes: iclR (y0019): Acetate operon transcriptional repressor, IclR family.
- fadM. Site: TTGAGGTCCTACCAGTT at -49 (score 3.8). Genes: fadM (y1033): Long-chain acyl-CoA thioesterase FadM (EC=3.1.2.-).
- fabB. Site: CGCTGATCGGACTTGTT at -85 (score 3.7). Genes: fabB (y1591): 3-oxoacyl-(acyl carrier protein) synthase.
